KSR2
Organism: Homo sapiens
Identifier: Q6VAB6
Protein name: Kinase suppressor of Ras 2

Regulation collected from pathway and interaction resources:
1. MAP2K1 (Dual specificity mitogen-activated protein kinase kinase 1) acts on KSR2 [HINT, HPRD, InnateDB, PhosphoPoint; PMID 12975377, 27086506, 32707033, 33961781, 37919548]
2. PPP3CA (Protein phosphatase 3 catalytic subunit alpha) acts on KSR2 [DEPOD, ELM; PMID 19560418, 32645368]
3. MAPK1 (Mitogen-activated protein kinase 1) acts on KSR2 [HPRD, InnateDB, PhosphoPoint; PMID 12975377]
4. MAPK3 (Mitogen-activated protein kinase 3) acts on KSR2 [HPRD, PhosphoPoint; PMID 12975377]
5. PPP3CB (Serine/threonine-protein phosphatase 2B catalytic subunit beta isoform) activates KSR2 [DEPOD, SIGNOR; PMID 19560418]
6. PPP3CC (Serine/threonine-protein phosphatase 2B catalytic subunit gamma isoform) activates KSR2 [DEPOD, SIGNOR; PMID 19560418]
7. RAF1 (RAF proto-oncogene serine/threonine-protein kinase) acts on KSR2 [HPRD, InnateDB, PhosphoPoint; PMID 12975377]
8. Signalling regulators without a cited paper, each inhibits KSR2: BRAP [KEGG]
9. STAT6 (Signal transducer and activator of transcription 6) regulates transcription of KSR2 [PAZAR; PMID 21828071]
10. Dephosphorylation at Ser198 by PPP3CB [SIGNOR; PMID 19560418]; PPP3CC [SIGNOR; PMID 19560418]
11. Phosphorylation at Ser198 by PPP3CB [SIGNOR; PMID 19560418]; PPP3CC [SIGNOR; PMID 19560418]
12. Dephosphorylation at Thr290 by PPP3CB [SIGNOR; PMID 19560418]; PPP3CC [SIGNOR; PMID 19560418]
13. Phosphorylation at Thr290 by PPP3CB [SIGNOR; PMID 19560418]; PPP3CC [SIGNOR; PMID 19560418]
14. Dephosphorylation at Ser313 by PPP3CB [SIGNOR; PMID 19560418]; PPP3CC [SIGNOR; PMID 19560418]
15. Phosphorylation at Ser313 by PPP3CB [SIGNOR; PMID 19560418]; PPP3CC [SIGNOR; PMID 19560418]
16. Binding partners, no direction known: CDC37 [HINT, IntAct, Lit-BM-17; PMID 27086506, 32707033, 25036637]; FKBP5 [HINT, IntAct, Lit-BM-17; PMID 27086506, 32707033, 25036637]; HSP90AA1 [HINT, IntAct, Lit-BM-17; PMID 27086506, 32707033, 25036637, 22939624]

Intercellular roles and location: intracellular, receptor
SignaLink pathways: Receptor tyrosine kinase